MNXR170662: reaction in the MetaNetX namespace

Reaction: a 3-O-[N-acetyl-alpha-D-galactosaminyl]-L-seryl-[protein] + UDP-alpha-D-galactose = a 3-O-[beta-D-galactosyl-(1->3)-N-acetyl-alpha-D-galactosaminyl]-L-seryl-[protein] + UDP
Not balanced or not checked.
Compounds:
- a 3-O-[N-acetyl-alpha-D-galactosaminyl]-L-seryl-[protein] (MNXM1090564; rheaG:12788)
- UDP-alpha-D-galactose (MNXM1104754; chebi:66914), C15H22N2O17P2, charge -2, SMILES O=C1C=CN([C@@H]2O[C@H](COP(=O)([O-])OP(=O)([O-])O[C@H]3O[C@H](CO)[C@H](O)[C@H](O)[C@H]3O)[C@@H](O)[C@H]2O)C(=O)N1
- a 3-O-[beta-D-galactosyl-(1->3)-N-acetyl-alpha-D-galactosaminyl]-L-seryl-[protein] (MNXM1090779; rheaG:13922)
- UDP (MNXM1102128; chebi:58223), C9H11N2O12P2, charge -3, SMILES O=C1C=CN([C@@H]2O[C@H](COP(=O)([O-])OP(=O)([O-])[O-])[C@@H](O)[C@H]2O)C(=O)N1

The same reaction in each source database:
- Rhea 56200: a 3-O-[N-acetyl-alpha-D-galactosaminyl]-L-seryl-[protein] + UDP-alpha-D-galactose = a 3-O-[beta-D-galactosyl-(1->3)-N-acetyl-alpha-D-galactosaminyl]-L-seryl-[protein] + UDP + H(+)
